Pathway figure: Survival and proliferative effects of Dilong extract on RSC96 Schwann cell
Paper: RSC96 Schwann Cell Proliferation and Survival Induced by Dilong through PI3K/Akt Signaling Mediated by IGF-I. Yung-Ming Chang, et al. Evid Based Complement Alternat Med. 2011;2011:216148. PMC3135880, F5
Candidate Homo sapiens genes, from OCR of the figure and alias matching: GDNF, NGF, BDNF, PCNA, CCND1, IGF1, IGF1R, ICAM1, PLG, CA1, CAT

Caption: Schematic model of the survival and proliferative effects of Dilong extract on RSC96 Schwann cell. Stimulation of Schwann cell with Dilong extract activate IGF-I signaling, leading to upregulation of the PI3K/Akt pathway and activation of the cell cycle regulatory proteins cyclin D1, E and A, resulting in the survival and proliferation of RSC96 Schwann cell. Dotted lines indicate the hypothetical molecular mechanism of the bioactive compound present in Dilong powder.
